Reaction: D-fructose (MNXM1363862) = Psicopyranose (MNXM1372105)
Mass and charge balanced.
Compounds:
- D-fructose (MNXM1363862; chebi:37721), C6H12O6, charge 0, SMILES OC[C@H]1OC(O)(CO)[C@@H](O)[C@@H]1O
- Psicopyranose (MNXM1372105; chebi:187912), C6H12O6, charge 0, SMILES OCC1(O)OC[C@@H](O)[C@@H](O)[C@H]1O

The same reaction in each source database:
- KEGG: D-Psicose <=> D-Fructose
- ModelSEED: D-Psicose = C10906

Names: D-psicose 3-epimerase; D-fructose 3-epimerase; D-tagatose 3-epimerase
EC numbers: 5.1.3.30 (D-psicose 3-epimerase); 5.1.3.31 (D-tagatose 3-epimerase)
Source identifiers: KEGG R10817, ModelSEED rxn43449
MetaNetX MNXR198086
